pi4kaa (ZFIN:ZDB-GENE-100204-2)
Organism: Danio rerio
Type: Gene Ontology causal activity model

Annotated activities:
- pi4kaa acts causally upstream of or within embryonic pectoral fin morphogenesis [mutant phenotype: PMID 19887586]